A KEGG ortholog group

[Functional classification]
  KEGG Orthology (KO) > Brite Hierarchies > Protein families: metabolism > Peptidases and inhibitors
  Peptidases and inhibitors > Metallo peptidases > Family M10

The ortholog described above: metalloendoproteinase 5-MMP
KEGG ortholog K07761
EC: 3.4.24.-

[Genes in model organisms]
  Arabidopsis thaliana (thale cress): AT1G59970

[References]
  Marino G et al. Family-wide characterization of matrix metalloproteinases from Arabidopsis thaliana reveals their distinct proteolytic activity and cleavage site specificity. Biochem J 457:335-46 (2014) PMID:24156403
